hypothetical protein (PA2958)

Organism: Pseudomonas aeruginosa PAO1
Location: Cytoplasmic
General function: metabolic process
Specific function: catalytic activity, pyridoxal phosphate binding